The biosynthetic pathway in R
Expression, purification, crystallization and preliminary X-ray analysis of perakine reductase, a new member of the aldo-keto reductase enzyme superfamily from higher plants. Cindy Rosenthal, et al. Acta Crystallogr Sect F Struct Biol Cryst Commun. 2006 Dec 1;62(Pt 12):1286-1289. PMC2225361, F1

The biosynthetic pathway in R. serpentina plant cells leading to the antiarrhythmic monoterpenoid indole alkaloid ajmaline through the indolenine intermediate vomilenine is shown. This intermediate can be formed by deglucosylation of the glucoalkaloid raucaffricine, which is catalyzed by raucaffricine glucosidase (RG). In a side-route of the pathway, vomilenine also serves as a precursor of perakine, which is in turn reduced by the NADPH-dependent perakine reductase (PR), producing the alkaloid raucaffrinoline (shown in the dotted box). The conversion of vomilenine into perakine is easily achieved chemically under acidic conditions, but the enzyme catalyzing this reaction has not yet been detected. Other enzymes involved in the pathway and for which three-dimensional structures have recently been analyzed in detail are strictosidine synthase (STR1), strictosidine glucosidase (SG) and vinorine synthase (VS).
